abscisic acid degradation to neophaseic acid (MetaCyc pathway; reactions matched in BKMS-react)

-  (EC 1.14.14): 2-cis-abscisate + reduced [NADPH-hemoprotein reductase] + dioxygen = 9'-hydroxyabscisate + oxidized [NADPH-hemoprotein reductase] + H2O
   note: natural substrates, generic, protein
   ids: MetaCyc RXN-16460
- no enzyme assigned: 9'-hydroxyabscisate = neophaseate
   note: natural substrates
   ids: MetaCyc RXN-16461
Gene names in square brackets are Swiss-Prot proteins with that EC number.